Organism: Homo sapiens
Source: DisGeNet, disease

Members (60):
1. ANXA3, BANK1, BLK, BLTP3A, C1QA, C1R, CAT, CD226, CFB, CLEC16A, CLU, CR2, CRP, CSK, CTLA4, DEF6, DNASE1, DNASE1L3, ETS1, FCGR2A, FCGR2B, HLA-DQA1, HLA-DRB1, IFIH1, IKZF1, IL10, IL12B, IL21, IL21R, IL4, IL6, IRAK1, IRAK4, IRF5, ITGAM, JAZF1, NCF1, P2RY12, PCNX3, PHRF1, PRDM1, PRL, PTGS2, PTPN22, PXK, RASGRP1, RASGRP3, SH2B3, SIGLEC6, SLC15A4
2. SPP1, STAT4, SYNGR1, TCF7, TERT, TLR5, TNFAIP3, TNFSF4, TNIP1, TREX1

Category: Lupus Erythematosus, Systemic